Reaction: NADH (MNXM10) + decanal (MNXM7260) = NAD(+) (MNXM8) + (+)-isomenthol (MNXM9354)
Not balanced or not checked.

The same reaction in each source database:
- ModelSEED: NAD + H+ + (+)-isomenthol = NADH + Decanal

Names: alcohol dehydrogenase [NAD(P)+]; ALCOHOL-DEHYDROGENASE-NADP+-RXN.c.metaexp.CPD-4944_CPD-8490_NAD_NADH; alcohol dehydrogenase [NAD(P)]; alcohol:NAD(P)+ oxidoreductase; aldehyde reductase (NADPH/NADH); retinal reductase; alcohol dehydrogenase [NAD(P)(+)]
EC numbers: 1.1.1.71 (alcohol dehydrogenase [NAD(P)(+)])
Source identifiers: ModelSEED rxn36064
MetaNetX MNXR181398
